FBXO34 (F-box protein 34)
Signalling relations curated in SPIKE. Organism: Homo sapiens.

- Interacts with: SKP1 (IP) [PMID 16169070]